Organism: Homo sapiens

Complexes listed under this subunit:
- [this subunit] x2 [PDB; PDB:2zpk]

Subunit: F2RL3